Fructose-bisphosphate aldolase (gene (REFSEQ) FRUCTOSE-BISPHOSPHATE ALDOLASE, UniProt Q7KQL9, HMDBP13171)

Organism: Plasmodium falciparum 3D7
EC: 4.1.2.13
Domains: Glycolytic (PF00274)

Pathways
Biosynthesis of amino acids (map01230); Biosynthesis of secondary metabolites (map01110); Carbon metabolism (map01200); Fructose and mannose metabolism (map00051); glycolysis; Glycolysis / Gluconeogenesis (map00010); Pentose phosphate pathway (map00030)

Gene Ontology
Biological process: glycolysis; actin polymerization or depolymerization; fructose 1,6-bisphosphate metabolic process
Cellular component: cytosol; cytoplasm
Molecular function: fructose-bisphosphate aldolase activity; actin binding

References
PMID 12368864